Compound: dGTP
KEGG compound C00286
Also called: 2'-Deoxyguanosine 5'-triphosphate; Deoxyguanosine 5'-triphosphate; Deoxyguanosine triphosphate

Properties
- Formula: C10H16N5O13P3
- Exact mass: 506.9957
- Mol weight: 507.18

Reactions
- dGTP + DNA <=> Diphosphate + DNA (R00376, EC 2.7.7.7)
- dGTP + H2O <=> dGMP + Diphosphate (R01855, EC 3.6.1.-)
- dGTP + H2O <=> Deoxyguanosine + Triphosphate (R01856, EC 3.1.5.1)
- ATP + dGDP <=> ADP + dGTP (R01857, EC 2.7.4.6)
- dGTP + Pyruvate <=> dGDP + Phosphoenolpyruvate (R01858, EC 2.7.1.40)
- dGTP + Thioredoxin disulfide + H2O <=> GTP + Thioredoxin (R02020, EC 1.17.4.2)
- dGTP + Depurinated DNA <=> Deoxyribose triphosphate + DNA containing guanine (R07278, EC 2.6.99.1)
- GTP + Formate <=> dGTP + CO2 + H2O (R11633, EC 1.1.98.6)

Pathways
- Purine metabolism (map00230)
- Metabolic pathways (map01100)
- Nucleotide metabolism (map01232)

Modules
- Deoxyribonucleotide biosynthesis, ADP/GDP/CDP/UDP => dATP/dGTP/dCTP/dUTP (M00053)

Classification
- Compounds with biological roles > Nucleic acids > Nucleotides > Deoxyribonucleotides

Cross-references
- CAS: 2564-35-4
- PubChem: 3581
- KNApSAcK: C00019346
- PDB-CCD: DGT[PDBj]
- NIKKAJI: J192.065K
